Tranpsort, Inner Membrane in Escherichia coli CFT073
Subsystem of ic_1306, a genome-scale metabolic model of Escherichia coli CFT073. It holds 1 reaction and 1 gene.

1. L-galactonate transport via proton symport (periplasm) (GALCTNLt2pp)
   L-Galactonate [periplasm] + H+ [periplasm] -> L-Galactonate [cytosol] + H+ [cytosol]
   Genes: C_RS23260